DPC29 (SGD:S000003253)
Organism: Saccharomyces cerevisiae S288C
Type: Gene Ontology causal activity model

Annotated activities:
- DPC29 has no recorded molecular function [GO_REF:0000015]
Other statements:
- DPC29 (located in mitochondrion) [PMID 14562095]